Neuromuscular synaptic transmission enabled by gaa Drer
Organism: Danio rerio
Type: Gene Ontology causal activity model
Gene products: gaa

Activities:
1. activity of gaa [PMID 33724918]
   is causally upstream of or within neuromuscular synaptic transmission [PMID 33724918]

2. activity of gaa [PMID 33724918]
   is causally upstream of or within synaptic transmission, cholinergic [PMID 33724918]